SynGO synapse annotation of Casp3
GO-CAM causal activity model. Organism: Mus musculus.
Rationale: Figure 1: whole-cell voltage-clamp recordings of pyramidal neurons in hippocampal slices show diminished presynaptic release in BAD, BAX and caspase-3 (CASP3) KO mice, by demonstrating that (A) mEPSC frequency is reduced, (B) Paired-pulse ratio is increased and (C) EPSC amplitude is reduced in the different KO models compared to WT. Figure 2: whole cell recordings and electron microscopy were performed on hippocampal slices from BAD, BAX and caspase-3 KO mice. Analysis of sucrose evoked responses with electrophysiology, and the synaptic vesicle pool with EM shows evidence for a reduced readily releasable pool in the BAD, BAX and caspase-3 KO mice. Furthermore, authors show evidence for autophagy controlling the size of synaptic vesicle pools in presynaptic neurons (Figure 3, 5, 6) as well as evidence for activity-dependent regulation of autophagy by caspase-3, influencing presynaptic release following high-frequency stimulation (Figure 9). Given the role of caspase-3 in regulating the synaptic vesicle pool, here shown to be likely through the regulation of apoptosis through the BAD-BAX-caspase-3 cascade, the ontology term "regulation of synaptic vesicle cycle" was selected.. Experimental description: "BAX KO, caspase-3 KO, CA3-specific Cre, and CA1-specific Cre mice were purchased from The Jackson Laboratory." "The following reagents were obtained commercially: anti-caspase-3 (9665), anti-cleaved caspase-3 (9661), ... from Cell Signaling Technology"

Annotated activities:
1. activity of Casp3 [electron microscopy, electrophysiology assay, knockout, patch-clamp recording: PMID 33303681]
   part of: regulation of synaptic vesicle cycle (occurs in hippocampal formation) [PMID 33303681]

Gene products: Casp3